Polypeptide chain elongation in Clostridium botulinum (strain 657 / Type Ba4)

Class: Protein biosynthesis

Member: Elongation factor P, gene efp (CLJ_B2084), UniProt C3KXD8
  Location: Cytoplasm
  Function: Involved in peptide bond synthesis. Stimulates efficient translation and peptide-bond synthesis on native or reconstituted 70S ribosomes in vitro. Probably functions indirectly by altering the affinity of the ribosome for aminoacyl-tRNA, thus increasing their reactivity as acceptors for peptidyl transferase.
  Evidence for the pathway: by sequence model
